EC 1.1.1.399: 2-oxoglutarate reductase

Reaction catalysed:
- (R)-2-hydroxyglutarate + NAD(+) = 2-oxoglutarate + NADH + H(+)
Comments:
- The enzyme catalyzes a reversible reaction.
- The enzyme from the bacterium Peptoniphilus asaccharolyticus is specific for (R)-2-hydroxyglutarate.
- The SerA enzyme from Escherichia coli can also accept (S)-2-hydroxyglutarate with a much higher Km, and also catalyzes the activity of EC 1.1.1.95.
Class: Oxidoreductases (EC 1.-.-.-) > Acting on the CH-OH group of donors (EC 1.1.-.-) > With NAD(+) or NADP(+) as acceptor (EC 1.1.1.-)
Rhea reactions: (R)-2-hydroxyglutarate + NAD(+) = 2-oxoglutarate + NADH + H(+) (RHEA:49612)
Pathways recorded on its proteins:
- Amino-acid biosynthesis; L-serine biosynthesis; L-serine from 3-phospho-D-glycerate (21)

Swiss-Prot proteins (22 in 21 organisms):
- Acidaminococcus fermentans (strain ATCC 25085 / DSM 20731 / CCUG 9996 / CIP 106432 / VR4): hgdH (D2RJU7)
- Bacillus subtilis (strain 168): serA (P35136)
- Bos taurus (Bovine): PHGDH (Q5EAD2)
- Dictyostelium discoideum (Social amoeba): serA (Q54UH8)
- Escherichia coli (strain K12): serA (P0A9T0)
- Escherichia coli O157:H7: serA (P0A9T2)
- Escherichia coli O6:H1 (strain CFT073 / ATCC 700928 / UPEC): serA (P0A9T1)
- Haemophilus influenzae (strain ATCC 51907 / DSM 11121 / KW20 / Rd): serA (P43885)
- Homo sapiens (Human): PHGDH (O43175)
- Macaca fascicularis (Crab-eating macaque) (Cynomolgus monkey): PHGDH (Q60HD7)
- Mycobacterium bovis (strain ATCC BAA-935 / AF2122/97): serA (P0A545)
- Mycobacterium leprae (strain TN): serA (O33116)
- Mycobacterium tuberculosis (strain ATCC 25618 / H37Rv): serA (P9WNX3)
- Mycobacterium tuberculosis (strain CDC 1551 / Oshkosh): serA (P9WNX2)
- Pan troglodytes (Chimpanzee): PHGDH (A5A6P1)
- Pongo abelii (Sumatran orangutan) (Pongo pygmaeus abelii): PHGDH (Q5R7M2)
- Saccharomyces cerevisiae (strain ATCC 204508 / S288c) (Baker's yeast): SER33 (P40510), SER3 (P40054)
- Schizosaccharomyces pombe (strain 972 / ATCC 24843) (Fission yeast): SPCC364.07 (P87228)
- Shigella flexneri: serA (P0A9T3)
- Sus scrofa (Pig): PHGDH (A5GFY8)
- Synechocystis sp. (strain ATCC 27184 / PCC 6803 / Kazusa): serA (P73821)
